GSTM2P1 (Homo sapiens): relations recorded in Comparative Toxicogenomics Database

GSTM2P1 is affected by cadmium atom [PMID 24376830]; sodium arsenite [PMID 25879800].